Organism: Drosophila melanogaster

Steps, following the curated links (steps without a link are placed after those that make their inputs):

1. Translocation
Inputs: PKB_p (Akt) {phosphorylated} [plasma membrane (extrinsic to internal side of plasma membrane)]
Outputs: PKB_p (Akt) {phosphorylated} [nucleus]
References, PMID: 17412549, 18226095
Follows, from another pathway: AKT(PKB) activation signaling ( Insulin receptor signaling (D. melanogaster) ); AKT(PKB)-TOR signaling ( Insulin receptor signaling (D. melanogaster) )
Leads to: step 2

2. Phosphorylation reaction
Inputs: dFOXO
Outputs: dFOXO_p {phosphorylated}
Compartment: nucleus
Catalysed by: PKB_p (Akt) {phosphorylated}
References, PMID: 17412549, 18226095, 18682271
Leads to: step 3

3. Translocation
Inputs: dFOXO_p {phosphorylated} [nucleus]
Outputs: dFOXO_p {phosphorylated} [cytosol]
References, PMID: 17412549, 18226095, 18682271

4. Phosphorylation reaction
Inputs: dFOXO
Outputs: dFOXO_p {phosphorylated}
Compartment: cytosol
Catalysed by: PKB_p (Akt) {phosphorylated} [plasma membrane (extrinsic to internal side of plasma membrane)]
References, PMID: 18226095, 17412549, 15005655, 18682271
Follows, from another pathway: AKT(PKB) activation signaling ( Insulin receptor signaling (D. melanogaster) ); AKT(PKB)-TOR signaling ( Insulin receptor signaling (D. melanogaster) )

Genes (2): Akt, foxo

Pathway: Negative regulation of gene expression ( Insulin receptor signaling (D. melanogaster) )
INOH (Pathway Commons 12) MI0034175

References, PMID: 18226095, 18682271